EC 1.1.1.239: 3alpha(17beta)-hydroxysteroid dehydrogenase (NAD+) (BRENDA) (part 4 of 5)

Specific activity:
- 0.046 micromol min/g liver, microsomes, substrate 5alpha-dihydrotestosterone, coenzyme NADP+; Rattus norvegicus [Ghraf 1973]
- 0.086 micromol min/g liver, microsomes, substrate testosterone, coenzyme NADP+; Rattus norvegicus [Ghraf 1973]
- 0.144 micromol min/g liver, microsomes, substrate 5beta-dihydrotestosterone, coenzyme NADP+; Rattus norvegicus [Ghraf 1973]
- 0.1556 micromol min/g liver, microsomes, substrate 5alpha-dihydrotestosterone, coenzyme NAD+; Rattus norvegicus [Ghraf 1973]
- 0.186 micromol min/g liver, microsomes, substrate testosterone, coenzyme NAD+; Rattus norvegicus [Ghraf 1973]
- 0.388 micromol min/g liver, microsomes, substrate 5beta-dihydrotestosterone, coenzyme NAD+; Rattus norvegicus [Ghraf 1973]
- 0.000176 µmol/min/mg (enzyme activity in hepatic cytosol); Notamacropus eugenii [Stupans 2000]
- 0.00035 µmol/min/mg (enzyme activity in hepatic cytosol); Phascolarctos cinereus [Stupans 2000]
- 0.00044 µmol/min/mg (enzyme activity in hepatic cytosol); Homo sapiens [Stupans 2000]
- 0.0007 µmol/min/mg (enzyme activity in hepatic microsomes); Notamacropus eugenii [Stupans 2000]
- 0.00168 µmol/min/mg (enzyme activity in hepatic microsomes); Homo sapiens [Stupans 2000]
- 0.00283 µmol/min/mg (enzyme activity in hepatic microsomes); Phascolarctos cinereus [Stupans 2000]
- 0.01794 µmol/min/mg (enzyme activity in hepatic microsomes); Rattus norvegicus [Stupans 2000]
- 22.3 µmol/min/mg (microsomal activitiy); Cavia porcellus [Villee 1960]
- 335 µmol/min/mg; Alcaligenes sp. [Payne 1985]
- 4.2 µmol/min/mg; Mesocricetus auratus [Ohmura 1990]
- 84.6 µmol/min/mg; Ilyonectria destructans [Itagaki 1988]

Function:
- Homology structure modeling of AKR1C28 on the basis of sequence alignment and crystal structure analysis of the AKR1C5 ternary complex, PDB ID 1Q13, overview; Oryctolagus cuniculus [Endo 2013]
- Tyr118 and Phe310 play key roles in ligand binding. Homology structure modeling of AKR1C27 on the basis of sequence alignment and crystal structure analysis of the AKR1C5 ternary complex, PDB ID 1Q13, overview; Oryctolagus cuniculus [Endo 2013]
- structure analysis by homology modelling, overview; Oryctolagus cuniculus [Endo 2013]
- the structure of the AKR1C3-NADP+ complex is solved by molecular replacement, overview; Homo sapiens [Liedtke 2013]
- evolution (enzyme AKR1C34 is a member of the aldoketo reductase (AKR) 1C subfamily in the AKR superfamily); Mesocricetus auratus [Endo 2015]
- evolution (the enzyme is a member of the aldo-keto reductase (AKR) superfamily that metabolizes endogenous substrates, such as carbohydrates, prostaglandins and steroids, and xenobiotics in a NAD(P)(H)-dependent manner); Homo sapiens [Matsunaga 2014]
- evolution (the enzyme is a member of the aldoketo reductase (AKR) 1C subfamily in the AKR superfamily); Oryctolagus cuniculus [Endo 2013]
- malfunction (mutation of Tyr118 and Phe310 in AKR1C27 to the corresponding residues (Phe and Ile, respectively) in AKR1C28 produces an enzyme that is similar to AKR1C28); Oryctolagus cuniculus [Endo 2013]
- physiological function (AKR1C3 catalyzes the conversion of the weak androgen precursors 4-androstene-3,17-dione and 5alpha-androstane-3,17-dione to the potent androgens testosterone and 5alpha-dihydrotestosterone (DHT), respectively, and is one of the most highly upregulated genes in castrate-resistant prostate cancer, CRPC); Homo sapiens [Liedtke 2013]
- physiological function (aldo-keto reductase 1C3 (AKR1C3), also known as type 5 17beta-hydroxysteroid dehydrogenase, is a downstream steroidogenic enzyme and converts androgen precursors to the potent androgen receptor ligands testosterone and 5alpha-dihydrotestosterone. AKR1C3 is involved in the development of castration resistant prostate cancer (CRPC)); Homo sapiens [Zang 2015]
- physiological function (crucial role of AKR1C3 in the acquisition of daunorubicin resistance of leukemic cells by metabolizing both daunorubicin and cytotoxic aldehydes derived from ROS-linked lipid peroxidation. Daunorubicin, at its sublethal doses, induces the expression of AKR1C1, EC 1.1.1.149, and AKR1C3, both of which reduce the daunorubicin sensitivity of the cells, AKR1C3 is more inducible than AKR1C1 by the daunorubicin treatment); Homo sapiens [Matsunaga 2014]
- physiological function (enzyme AKR1C34 oxidizes various xenobiotic alicyclic alcohols using NAD+); Mesocricetus auratus [Endo 2015]
- physiological function (key enzyme involved in the degradation of steroid compounds); Comamonas testosteroni [Ji 2021]
- physiological function exposure of HCT-15 cells to cisplatin results in aquisition of cisplatin resistance and concomitant induction of isoform AKR1C3 and aldo-keto reductase AKR1C1 expression. The resistance lowers the sensitivity toward cellular damages evoked by oxidative stress-derived aldehydes, 4-hydroxy-2-nonenal and 4-oxo-2-nonenal that are detoxified by AKR1C1 and AKR1C3. Overexpression of AKR1C1 or AKR1C3 in the parental HCT15 cells mitigates the cytotoxicity of the aldehydes and cisplatin. Knockdown of both AKR1C1 and AKR1C3 in the resistant cells or treatment of the cells with specific inhibitors of the aldo-keto reductases increases the sensitivity to ciplatin toxicity; Homo sapiens [Matsunaga 2013]
- physiological function in LNCaP and LNCaP-AKR1C3 cells overexpressing isoform AKR1C3, metabolism proceeds via 5alpha-reduction to form 5alpha-androstane-3,17-dione and then (epi)androsterone-3-glucuronide. LNCaP-AKR1C3 cells make significantly higher amounts of testosterone-17beta-glucuronide. When 5alpha-reductase is inhibited by finasteride, the production of testosterone-17beta-glucuronide is further elevated in LNCaP-AKR1C3 cells. When AKR1C3 activity is inhibited with indomethacin the production of testosterone-17beta-glucuronide is significantly decreased. 4-Androstene-3,17-dione treatment stimulates cell proliferation in both cell lines. LNCaP-AKR1C3 cells are resistant to the growth inhibitory properties of finasteride, consistent with the diversion of 4-androstene-3,17-dione metabolism from 5alpha-reduced androgens to increased formation of testosterone; Homo sapiens [Byrns 2012]

Expression:
- AKR1C3 expression occurs in a Tanner stage dependent-fashion; Homo sapiens [Ashley 2010]
- down-regulated (LuxR is a negative regulator in the expression of the 3,17beta-HSD gene); Comamonas testosteroni [Ji 2021]
- exposure of HCT-15 cells to cisplatin results in aquisition of cisplatin resistance and concomitant induction of isoform AKR1C3 and aldo-keto reductase AKR1C1 expression (up-regulated); Homo sapiens [Matsunaga 2013]
- the expression of isoform AKR1C3 is reduced in both hyperplastic and carcinomatous endometrial epithelium (down-regulated); Homo sapiens [Zakharov 2010]
- up-regulated (marked upregulation of AKR1C3 is found in a subset including hepatocellular, bladder, renal, gastric, and non-small cell lung carcinoma); Homo sapiens [Guise 2010]
- up-regulated (the enzyme expression is upregulated by daunorubicin treament); Homo sapiens [Matsunaga 2014]

Localisation:
- cytoplasm; Homo sapiens, Rattus norvegicus [Azzarello 2008]
- cytosol; Mesocricetus auratus [Endo 2015]
- microsome; Homo sapiens, Rattus norvegicus, Phascolarctos cinereus, Notamacropus eugenii, Cavia porcellus [Krazeisen 2001, Stupans 2000, Carre 1993, Blomquist 1977]
- nucleus; Homo sapiens, Rattus norvegicus [Azzarello 2008]

Source tissue:
- AKR1C3 is upregulated in leukemia, lung cancers, and carcinomas of hormone-sensitive tissues such as the prostate and mammary gland; Homo sapiens [Matsunaga 2014]
- in patients with cryptorchid testis, no AKR1C3 expression is seen in germ cells at any stage; Homo sapiens [Ashley 2010]
- mRNA for AKR1C34 is expressed liver-specific in female hamsters and ubiquitously in male hamsters; Mesocricetus auratus [Endo 2015]
- strong immunoreactivity for AKR1C3 not only in classically hormone-associated tissues but also in non-hormone-associated tissues; Rattus norvegicus [Azzarello 2008]
- strong immunoreactivity for AKR1C3 not only in classically hormone-associated tissues but also in nonhormone-associated tissues; Homo sapiens [Azzarello 2008]
- ubiquitous expression in rabbit tissues; Oryctolagus cuniculus [Endo 2013]
- adipose; Homo sapiens [Dumont 1992]
- adrenal gland (high expression level of AKR1C26); Oryctolagus cuniculus [Endo 2013]
- adrenal gland (in male hamsters); Mesocricetus auratus [Endo 2015]
- adrenal gland (in males); Homo sapiens [Krazeisen 2001]
- adrenal gland (predominantly expressed in the zona reticularis); Homo sapiens [Nakamura 2009]
- bladder (high level); Homo sapiens, Rattus norvegicus [Azzarello 2008]
- carcinoma cell; Homo sapiens [Guise 2010]
- colon; Homo sapiens [Matsunaga 2013]
- colon (high expression level of AKR1C27); Oryctolagus cuniculus [Endo 2013]
- colon (high expression level of AKR1C28); Oryctolagus cuniculus [Endo 2013]
- colon (in male hamsters); Mesocricetus auratus [Endo 2015]
- corpus luteum; Homo sapiens [Krazeisen 2001]
- endometrial cancer cell line uniform, diffuse, and strong expression of isoform AKR1C3 in normal endometrial epithelium but not in endometrial stromal cells. The expression of AKR1C3 is reduced in both hyperplastic and carcinomatous endometrial epithelium; Homo sapiens [Zakharov 2010]
- endometrial gland uniform, diffuse, and strong expression of isoform AKR1C3 in normal endometrial epithelium but not in endometrial stromal cells. The expression of AKR1C3 is reduced in both hyperplastic and carcinomatous endometrial epithelium; Homo sapiens [Zakharov 2010]
- endothelial cell; Homo sapiens [Fung 2006]
- esophageal squamous cell carcinoma cell positive AKR1C3 immunoreactivity is extensively present in both adenocarcinoma and squamous cell carcinoma arising from the lung and the gastroesophageal junction; Homo sapiens [Miller 2012]
- gastroesophageal adenocarcinoma cell positive AKR1C3 immunoreactivity is extensively present in both adenocarcinoma and squamous cell carcinoma arising from the lung and the gastroesophageal junction; Homo sapiens [Miller 2012]
- gastrointestinal tract strong isoform AKR1C3 immunoreactivity in columnar epithelium but only weak immunoreactivity in squamous epithelium of the gastrointestinal junction; Homo sapiens [Miller 2012]
- HCT-15 cell; Homo sapiens [Matsunaga 2013]
- heart (in female hamsters); Mesocricetus auratus [Endo 2015]
- HEK-293 cell; Homo sapiens [Ngatcha 2006]
- kidney (high expression level of AKR1C26); Oryctolagus cuniculus [Endo 2013]
- kidney (high level); Homo sapiens, Rattus norvegicus [Azzarello 2008]
- kidney (in male hamsters); Mesocricetus auratus [Endo 2015]
- leukemia cell; Homo sapiens [Matsunaga 2014]
- Leydig cell (pre- and peri-pubertal changes promote expression of the enzyme in Leydig cells); Homo sapiens [Ashley 2010]
- liver; Mesocricetus auratus, Homo sapiens, Rattus norvegicus, Phascolarctos cinereus, Notamacropus eugenii, Cavia porcellus [Ohmura 1990, Sawada 1991, Stupans 2000, Blomquist 1977, Ghraf 1973, Endahl 1960, Villee 1960, Nakamura 2009, Endo 2015]
- liver (high expression level of AKR1C26); Oryctolagus cuniculus [Endo 2013]
- liver (low expression level of AKR1C27); Oryctolagus cuniculus [Endo 2013]
- LNCaP cell; Homo sapiens [Liedtke 2013, Byrns 2012]
- lung adenocarcinoma cell positive AKR1C3 immunoreactivity is extensively present in both adenocarcinoma and squamous cell carcinoma arising from the lung and the gastroesophageal junction; Homo sapiens [Miller 2012]
- lung cancer cell; Homo sapiens [Matsunaga 2014]
- lung squamous cell carcinoma cell positive AKR1C3 immunoreactivity is extensively present in both adenocarcinoma and squamous cell carcinoma arising from the lung and the gastroesophageal junction; Homo sapiens [Miller 2012]
- lung strong isoform AKR1C3 immunoreactivity in bronchial epithelium but not in bronchial glands or alveolar pneumocytes; Homo sapiens [Miller 2012]
- mammary gland; Homo sapiens [Krazeisen 2001, Dumont 1992]
- mammary gland carcinoma cell; Homo sapiens [Matsunaga 2014]
- MCF-7 cell; Homo sapiens [Byrns 2010]
- no isoform AKR1C3 immunoreactivity in bronchial glands or alveolar pneumocytes and small cell carcinoma of the lung, only weak immunoreactivity in squamous epithelium of the gastrointestinal junction; Homo sapiens [Miller 2012]
- ovary; Homo sapiens [Dumont 1992, Nakamura 2009]
- perineurium; Homo sapiens [Fung 2006]
- placenta; Homo sapiens [Dumont 1992]
- prostate; Homo sapiens [Byrns 2012]
- prostate (high level); Homo sapiens, Rattus norvegicus [Azzarello 2008]
- prostate cancer cell; Homo sapiens [Liedtke 2013]
- prostate carcinoma cell; Homo sapiens [Matsunaga 2014]
- prostate gland; Homo sapiens [Carre 1993, Dumont 1992]
- prostate gland (androgen target tissues); Homo sapiens [Fung 2006]
- prostatic urethra; Homo sapiens [Fung 2006]
- Sertoli cell (in contrast to the normal adult testis, the pediatric cryptorchid testis shows AKR1C3 expression in 18%-26% of Sertoli cells in patients at Tanner stages 2 and beyond); Homo sapiens [Ashley 2010]
- small intestine (high expression level of AKR1C28); Oryctolagus cuniculus [Endo 2013]
- small intestine (in male hamsters); Mesocricetus auratus [Endo 2015]
- squamous cell carcinoma cell positive AKR1C3 immunoreactivity is extensively present in both adenocarcinoma and squamous cell carcinoma arising from the lung and the gastroesophageal junction; Homo sapiens [Miller 2012]
- stomach (high expression level of AKR1C26); Oryctolagus cuniculus [Endo 2013]
- testis; Homo sapiens [Dumont 1992, Nakamura 2009]
- testis (cryptorchid testis. AKR1C3 expression is identified at all ages in fibromyocytes surrounding the testicular tubules); Homo sapiens [Ashley 2010]
- testis (expressed in Leydig cells); Homo sapiens [Krazeisen 2001]
- testis (high expression level of AKR1C26); Oryctolagus cuniculus [Endo 2013]
- testis (high level); Homo sapiens, Rattus norvegicus [Azzarello 2008]
- testis (in male hamsters); Mesocricetus auratus [Endo 2015]
- U-937 cell; Homo sapiens [Matsunaga 2014]
- uterine endometrium; Homo sapiens [Dumont 1992]
- uterine endometrium (in females); Homo sapiens [Krazeisen 2001]

Variants:
- a double mutation Y118F/F310I in AKR1C27 converts AKR1C27 to an enzyme with almost the same substrate specificity and inhibitor sensitivity as those of AKR1C28, overview; Oryctolagus cuniculus [Endo 2013]
- F310I (site-directed mutagenesis); Oryctolagus cuniculus [Endo 2013]
- F310I (site-directed mutagenesis, the mutant shows altered kinetic and substrate specificity compared to the wild-type enzyme); Oryctolagus cuniculus [Endo 2013]
- Y118F (site-directed mutagenesis); Oryctolagus cuniculus [Endo 2013]
- Y118F (site-directed mutagenesis, the mutant shows altered kinetic and substrate specificity compared to the wild-type enzyme); Oryctolagus cuniculus [Endo 2013]
- Y118F/F310I (site-directed mutagenesis of Tyr118 and Phe310 in AKR1C27 to the corresponding residues (Phe and Ile, respectively) in AKR1C28 produces an enzyme that is similar to AKR1C28, suggesting their key roles in ligand binding); Oryctolagus cuniculus [Endo 2013]
- Y118F/F310I (site-directed mutagenesis, the mutant shows altered kinetic and substrate specificity compared to the wild-type enzyme. The double mutation converts AKR1C27 to an enzyme with almost the same substrate specificity and inhibitor sensitivity as those of AKR1C28); Oryctolagus cuniculus [Endo 2013]

Subunits:
- x * 37000, recombinant His-tagged enzyme, SDS-PAGE; Mesocricetus auratus [Endo 2015]
- dimer (2 * 26000, SDS-PAGE); Ilyonectria destructans [Itagaki 1988]
- dimer (2 * 32000, SDS-PAGE); Alcaligenes sp. [Payne 1985]

Molecular weight:
- 130000 Da (partly purified enzyme, gel filtration); Streptomyces exfoliatus [Markert 1975]
- 176000 Da (agarose gel chromatography and density gradient centrifugation of Triton X-100 solubilized microsomes); Cavia porcellus [Blomquist 1977]
- 26000 Da (2 * 26000, SDS-PAGE); Ilyonectria destructans [Itagaki 1988]
- 32000 Da (2 * 32000, SDS-PAGE); Alcaligenes sp. [Payne 1985]
- 37000 Da (recombinant His-tagged enzyme, SDS-PAGE); Mesocricetus auratus [Endo 2015]
- 59000 Da (gel filtration, native PAGE); Ilyonectria destructans [Itagaki 1988]
- 68000 Da (gel filtration); Alcaligenes sp. [Payne 1985]
- 86000 Da (native PAGE); Alcaligenes sp. [Payne 1985]

pH optimum:
- 10 (reduction of androstendione); Ilyonectria destructans [Itagaki 1988]
- 10 (substrate oxidation); Mesocricetus auratus [Endo 2015]
- 10.4 (oxidation of 5beta-androstan-3alpha,17beta-diol); Mesocricetus auratus [Ohmura 1990]
- 6 (NADH-linked (S)-camphorquinone reduction activity); Oryctolagus cuniculus [Endo 2013]
- 6 (reduction of androst-4-ene-3,17-dione); Alcaligenes sp. [Payne 1985]
- 7 (assay at); Homo sapiens [Zang 2015]
- 7 (oxidation of testosterone, equal velocity of oxidation and reduction at pH 6.5); Ilyonectria destructans [Itagaki 1988]
- 7.4 (assay at); Homo sapiens, Oryctolagus cuniculus [Matsunaga 2014, Endo 2013]
- 8.3; Bos taurus [Sweat 1950]
- 8.5-9.5; Homo sapiens [Carre 1993]
- 9-10 (oxidation of testosterone, equal velocity of oxidation and reduction at pH 8.0); Alcaligenes sp. [Payne 1985]
- 9.5 (solubilized and membrane bound enzyme); Cavia porcellus [Blomquist 1977]
- 9.5-10 (NAD+-linked (S)-tetralol dehydrogenase activity); Oryctolagus cuniculus [Endo 2013]
- 9.6 (sharp drop above); Cavia porcellus [Endahl 1960]

pH range:
- 6-10; Bos taurus [Sweat 1950]
- 6-9.5 (sharp decrease above pH 10.0); Cavia porcellus [Blomquist 1977]
- 6.5-11.6; Ilyonectria destructans [Itagaki 1988]
- 7.4-9.5; Streptomyces exfoliatus [Markert 1975]
- 8-9.6; Cavia porcellus [Endahl 1960]

Temperature optimum:
- 25 °C (assay at); Homo sapiens, Oryctolagus cuniculus, Mesocricetus auratus [Matsunaga 2014, Endo 2013, Endo 2015]
- 30-40 °C; Bos taurus [Sweat 1950]
- 37 °C (assay at); Homo sapiens [Zang 2015]
- 45 °C; Homo sapiens, Streptomyces exfoliatus [Carre 1993, Markert 1975]

Thermal stability:
- 43 °C (half life of 10 min at pH 10.0, no decrease in activity in the presence of 0.2 mM testosterone, 10% activity lost after 30 min at pH 7.0); Ilyonectria destructans [Itagaki 1988]
- 45 °C (NAD+ and tetrahydrodeoxycorticosterone protect from inactivation); Mesocricetus auratus [Sawada 1991]
- 45 °C (half-life 2.3 min); Mesocricetus auratus [Ohmura 1990]
- 50 °C (20% activity lost after 1 h in the presence of 52.5% glycerol, half-time for heat inactivation 120 min, activity is rapidly lost above 50°C); Alcaligenes sp. [Payne 1985]

Stability:
- stable at 4°C for at least 10-12 days in the presence of 10 mM 2-mercaptoethanol, activity increases 2fold in the first 2-3 days; Cavia porcellus [Blomquist 1977]

Storage:
- -20°C, 20 mM potassium phosphate, 50% glycerol, 1 mM dithiotreitol, 1 mM EDTA, pH 7.5, 1 year, no loss in activity; Alcaligenes sp. [Payne 1985]
- -80°C, 30 mM Tris-HCl, pH 8.4, 1 mM EDTA, 1 mM dithiothreitol, several months, no loss of activity; Ilyonectria destructans [Itagaki 1988]
- 4°C, 10 mM Tris/HCl buffer, pH 8.0, 5 mM 2-mercaptoethanol, 0.5 mM EDTA; Mesocricetus auratus [Ohmura 1990]
- 4°C, 50 mM Tris-HCl, pH 9.0, 20% glycerol, 100 mM KCl, 5 mg/ml N-octyl glucoside, 24 h, 20% loss of activity, -20°C, 1 week, no loss of activity; Homo sapiens [Carre 1993]
- 4°C-6°C, 60 mM sodium diphosphate, pH 9.5, a few days, no loss in activity; Cavia porcellus [Endahl 1960]

Crystal structure:
- 10 ns molecular dynamics simulations of inhibitor bound to isofrom AKR1C3. Binding could induce conformational changes to both inhibitor and enzyme. The compound presumably assumes a stable, energetically favored, planar conformation, with an estimated free energy of binding of ?5 kcal/mol; Homo sapiens [Brozic 2012]
- docking of inhibitors (2E)-3-(4-methylphenyl)-2-[4-(methylsulfonyl)phenyl]prop-2-enoic acid, (2E)-3-(4-ethylphenyl)-2-[4-(methylsulfonyl)phenyl]prop-2-enoic acid, (2E)-3-(4-bromophenyl)-2-[4-(methylsulfonyl)phenyl]prop-2-enoic acid and (2E)-3-[4-(methylsulfanyl)phenyl]-2-[4-(methylsulfonyl)phenyl]prop-2-enoic acid to crystal structure. Compounds occupy a similar position of the active site as the co-crystallized indomethacin, with the Aryl1 overlapping with the p-chlorobenzoyl moiety of the indomethacin and the Aryl2 overlapping with an indole part of the indomethacin; Homo sapiens [Gazvoda 2013]
- in complex with 3-phenoxybenzoic acid, to 1.68 A resolution, space group P212121; Homo sapiens [Jackson 2012]
- in complex with inhibitor 1-(4-[[(2R)-2-methylpiperidin-1-yl]sulfonyl]phenyl)-1,3-dihydro-2H-pyrrol-2-one. The 2-pyrrolidinone does not interact directly with residues in the oxyanion hole; Homo sapiens [Heinrich 2013]
- in complex with inhibitor 3-[[4-(trifluoromethyl)phenyl]amino]benzoic acid. Compound adopts a similar binding orientation as flufenamic acid, however, its phenylamino ring projects deeper into a subpocket and confers selectivity over the other AKR1C isoforms; Homo sapiens [Chen 2012]
- NADP+ and 2'-des-methyl-indomethacin is determined at a resolution of 1.8 A by molecular replacement. The cofactor binding cavity of AKR1C3 is not perturbed upon binding of the inhibitor; Homo sapiens [Liedtke 2013]

Cloning:
- expressed in Escherichia coli; Homo sapiens [Krazeisen 2001]
- expressed in HeLa human cervical carcinoma cells and COS-1 monkey kidney tumor cells; Homo sapiens [Dumont 1992]
- expression in Escherichia coli; Homo sapiens [Jackson 2012]
- expression in MCF-7 cell; Homo sapiens [Byrns 2010]
- gene AKR1C26, DNA and amino acid sequence determination and analysis, sequence comparisons, recombinant expression of His-tagged enzyme in Escherichia coli strain BL21(DE3)pLysS; Oryctolagus cuniculus [Endo 2013]
- gene AKR1C27, DNA and amino acid sequence determination and analysis, sequence comparisons, recombinant expression of His-tagged wild-type and mutant enzymes in Escherichia coli strain BL21(DE3)pLysS; Oryctolagus cuniculus [Endo 2013]
- gene AKR1C28, DNA and amino acid sequence determination and analysis, recombinant expression of His-tagged enzyme in Escherichia coli strain BL21 (DE3) pLysS; Oryctolagus cuniculus [Endo 2013]
- gene AKR1C28, DNA and amino acid sequence determination and analysis, sequence comparisons, recombinant expression of His-tagged enzyme in Escherichia coli strain BL21(DE3) pLysS; Oryctolagus cuniculus [Endo 2013]
- gene AKR1C3, real-time PCR expression anaysis; Homo sapiens [Matsunaga 2014]
- gene AKR1C35, cloned from liver, DNA and amino acid sequence determination and analysis, sequence comparisons, recombinant expression of His-tagged enzyme in Escherichia coli strain BL21(DE3)pLysS; Mesocricetus auratus [Endo 2015]
- gene PGER6, DNA and amino acid sequence determination and analysis, recombinant expression of His-tagged wild-type and mutant enzymes in Escherichia coli strain BL21 (DE3) pLysS; Oryctolagus cuniculus [Endo 2013]

References:
[Ohmura 1990] Ohmura, M.; Hara, A.; Nakagawa, M.; Sawada, H. Demonstration of 3alpha(17beta)-hydroxysteroid dehydrogenase distinct from 3alpha-hydroxysteroid dehydrogenase in hamster liver (1990), Biochem. J., 266, 583-589.
[Sawada 1991] Sawada, H.; Hara, A.; Ohmura, M.; Nakayama, T.; Deyashi, Y. Kinetic and stereochemical characterization of hamster liver 3alpha-hydroxysteroid dehydrogenase and 3alpha(17beta)-hydroxysteroid dehydrogenase (1991), J. Biochem., 109, 770-775.
[Krazeisen 2001] Krazeisen, A.; Breitling, R.; M๖ller, G.; Adamski, J. Phytoestrogens inhibit human 17beta-hydroxysteroid dehydrogenase type 5 (2001), Mol. Cell. Endocrinol., 171, 151-162.
[Stupans 2000] Stupans, I.; Kong, S.; Kirlich, S.; McKinnon, R.A.; Murray, M. Testosterone dehydrogenase activity in koala liver: characterization of cofactor and steroid substrate differences (2000), Comp. Biochem. Physiol. B, 125, 245-250.
[Carre 1993] Carre, J.L.; Quemener, E.; Amet, Y.; Simon, B.; Berthou, F.; Mangin, P.; Floch, H.H.; Abalain, J.H. Characterization and solubization of testosterone 17beta-hydroxysteroid dehydrogenase in human hyperplastic prostate (1993), J. Steroid Biochem. Mol. Biol., 46, 265-267.
[Dumont 1992] Dumont, M.; Luu-The, V.; de Lanoit, Y.; Labrie, F. Expression of human 17beta-hydroxysteroid dehydrogenase in mammalian cells (1992), J. Steroid Biochem. Mol. Biol., 41, 605-608.
[Itagaki 1988] Itagaki, E.; Iwaya, T. Purification and characterization of 17beta-hydroxysteroid dehydrogenase from Cylindrocarpon radicicola (1988), J. Biochem., 103, 1039-1044.
[Payne 1985] Payne, D.W.; Talalay, P. Isolation of novel microbiol 3alpha-, 3beta, and 17beta-hydroxysteroid dehydrogenases (1985), J. Biol. Chem., 260, 13648-13655.
[Blomquist 1977] Blomquist, C.H.; Kotts, C.E.; Hakanson, E.Y. Microsomal 17beta-hydroxysteroid dehydrogenase of guinea pig liver: detergent solubilization and a comparison of kinetic and stability properties of bound and solubilized forms (1977), J. Steroid Biochem., 8, 193-198.
[Markert 1975] Markert, C.; Träger, L. Enzyminduktion bei Streptomyces hydrogenans, V. Charakterisierung der Testosteron-17beta-Dehydrogenase und ihre Induktion durch Steroide (1975), Hoppe-Seyler's Z. Physiol. Chem., 356, 1843-1852.
[Ghraf 1973] Ghraf, R.; Raible, M.; Schriefers, H. 11beta- und 17beta-Hydroxysteroid-dehydrogenase-Aktivitäten der Rattenleber (1973), Hoppe-Seyler's Z. Physiol. Chem., 354, 299-305.
[Endahl 1960] Endahl, G.L.; Kochakian, C.D.; Hamm, D. Separation of a triphosphopyridine nucleotide-specific from a diphosphopyridine nucleotide-specific 17beta-hydroxy-(testosterone)dehydrogenase of guinea pig liver (1960), J. Biol. Chem., 235, 2793-2796.
[Villee 1960] Villee, C.A.; Spencer, J.M. Some properties of the pyridine nucleotide-specific 17beta-hydroxy steroid dehydrogenases of guinea pig liver (1960), J. Biol. Chem., 235, 3615-3619.
[Sweat 1950] Sweat, M.L.; Samuels, L.T.; Lumry, R. Preparation and characterization of the enzyme which converts testosterone to androstendione (1950), J. Biol. Chem., 185, 75-84.
[Ngatcha 2006] Ngatcha, B.T.; Laplante, Y.; Labrie, F.; Luu-The, V.; Poirier, D. 3beta-Alkyl-androsterones as inhibitors of type 3 17beta-hydroxysteroid dehydrogenase: inhibitory potency in intact cells, selectivity towards isoforms 1, 2, 5 and 7, binding affinity for steroid receptors, and proliferative/antiproliferative activities on AR+ and ER+ cell lines (2006), Mol. Cell. Endocrinol., 248, 225-232.
[Fung 2006] Fung, K.M.; Samara, E.N.; Wong, C.; Metwalli, A.; Krlin, R.; Bane, B.; Liu, C.Z.; Yang, J.T.; Pitha, J.V.; Culkin, D.J.; Kropp, B.P.; Penning, T.M.; Lin, H.K. Increased expression of type 2 3alpha-hydroxysteroid dehydrogenase/type 5 17beta-hydroxysteroid dehydrogenase (AKR1C3) and its relationship with androgen receptor in prostate carcinoma (2006), Endocr. Relat. Cancer, 13, 169-180.
[Azzarello 2008] Azzarello, J.; Fung, K.M.; Lin, H.K. Tissue distribution of human AKR1C3 and rat homolog in adult genitourinary system (2008), J. Histochem. Cytochem., 56, 853-861.
[Guise 2010] Guise, C.P.; Abbattista, M.R.; Singleton, R.S.; Holford, S.D.; Connolly, J.; Dachs, G.U.; Fox, S.B.; Pollock, R.; Harvey, J.; Guilford, P.; Donate, F.; Wilson, W.R.; Patterson, A.V. The bioreductive prodrug PR-104A is activated under aerobic conditions by human aldo-keto reductase 1C3 (2010), Cancer Res., 70, 1573-1584.
[Nakamura 2009] Nakamura, Y.; Hornsby, P.; Casson, P.; Morimoto, R.; Satoh, F.; Xing, Y.; Kennedy, M.; Sasano, H.; Rainey, W. Type 5 17ß-hydroxysteroid dehydrogenase (AKR1C3) contributes to testosterone production in the adrenal reticularis (2009), J. Clin. Endocrinol. Metab., 94, 2192-2198.
[Byrns 2010] Byrns, M.C.; Duan, L.; Lee, S.H.; Blair, I.A.; Penning, T.M. Aldo-keto reductase 1C3 expression in MCF-7 cells reveals roles in steroid hormone and prostaglandin metabolism that may explain its over-expression in breast cancer (2010), J. Steroid Biochem. Mol. Biol., 118, 177-187.
[Ashley 2010] Ashley, R.A.; Yu, Z.; Fung, K.M.; Frimberger, D.; Kropp, B.P.; Penning, T.M.; Lin, H.K. Developmental evaluation of aldo-keto reductase 1C3 expression in the cryptorchid testis (2010), Urology, 76, 67-72.
[Jackson 2012] Jackson, V.J.; Yosaatmadja, Y.; Flanagan, J.U.; Squire, C.J. Structure of AKR1C3 with 3-phenoxybenzoic acid bound (2012), Acta Crystallogr. Sect. F, 68, 409-413.
[Chen 2012] Chen, M.; Adeniji, A.O.; Twenter, B.M.; Winkler, J.D.; Christianson, D.W.; Penning, T.M. Crystal structures of AKR1C3 containing an N-(aryl)amino-benzoate inhibitor and a bifunctional AKR1C3 inhibitor and androgen receptor antagonist. Therapeutic leads for castrate resistant prostate cancer (2012), Bioorg. Med. Chem. Lett., 22, 3492-3497.
[Matsunaga 2013] Matsunaga, T.; Hojo, A.; Yamane, Y.; Endo, S.; El-Kabbani, O.; Hara, A. Pathophysiological roles of aldo-keto reductases (AKR1C1 and AKR1C3) in development of cisplatin resistance in human colon cancers (2013), Chem. Biol. Interact., 202, 234-242.
[Heinrich 2013] Heinrich, D.M.; Flanagan, J.U.; Jamieson, S.M.; Silva, S.; Rigoreau, L.J.; Trivier, E.; Raynham, T.; Turnbull, A.P.; Denny, W.A. Synthesis and structure-activity relationships for 1-(4-(piperidin-1-ylsulfonyl)phenyl)pyrrolidin-2-ones as novel non-carboxylate inhibitors of the aldo-keto reductase enzyme AKR1C3 (2013), Eur. J. Med. Chem., 62, 738-744.
[Gazvoda 2013] Gazvoda, M.; Beranic, N.; Turk, S.; Burja, B.; Kocevar, M.; Rizner, T.L.; Gobec, S.; Polanc, S. 2,3-diarylpropenoic acids as selective non-steroidal inhibitors of type-5 17?-hydroxysteroid dehydrogenase (AKR1C3) (2013), Eur. J. Med. Chem., 62, 89-97.
[Zakharov 2010] Zakharov, V.; Lin, H.K.; Azzarello, J.; McMeekin, S.; Moore, K.N.; Penning, T.M.; Fung, K.M. Suppressed expression of type 2 3alpha/type 5 17beta-hydroxysteroid dehydrogenase (AKR1C3) in endometrial hyperplasia and carcinoma (2010), Int. J. Clin. Exp. Pathol., 3, 608-617.
[Miller 2012] Miller, V.L.; Lin, H.K.; Murugan, P.; Fan, M.; Penning, T.M.; Brame, L.S.; Yang, Q.; Fung, K.M. Aldo-keto reductase family 1 member C3 (AKR1C3) is expressed in adenocarcinoma and squamous cell carcinoma but not small cell carcinoma (2012), Int. J. Clin. Exp. Pathol., 5, 278-289.
[Brozic 2012] Brozic, P.; Turk, S.; Adeniji, A.O.; Konc, J.; Janezic, D.; Penning, T.M.; Lanisnik Rizner, T.; Gobec, S. Selective inhibitors of aldo-keto reductases AKR1C1 and AKR1C3 discovered by virtual screening of a fragment library (2012), J. Med. Chem., 55, 7417-7424.
[Liedtke 2013] Liedtke, A.J.; Adeniji, A.O.; Chen, M.; Byrns, M.C.; Jin, Y.; Christianson, D.W.; Marnett, L.J.; Penning, T.M. Development of potent and selective indomethacin analogues for the inhibition of AKR1C3 (Type 5 17beta-hydroxysteroid dehydrogenase/prostaglandin F synthase) in castrate-resistant prostate cancer (2013), J. Med. Chem., 56, 2429-2446.
[Byrns 2012] Byrns, M.C.; Mindnich, R.; Duan, L.; Penning, T.M. Overexpression of aldo-keto reductase 1C3 (AKR1C3) in LNCaP cells diverts androgen metabolism towards testosterone resulting in resistance to the 5alpha-reductase inhibitor finasteride (2012), J. Steroid Biochem. Mol. Biol., 130, 7-15.
[Matsunaga 2014] Matsunaga, T.; Yamaguchi, A.; Morikawa, Y.; Kezuka, C.; Takazawa, H.; Endo, S.; El-Kabbani, O.; Tajima, K.; Ikari, A.; Hara, A. Induction of aldo-keto reductases (AKR1C1 and AKR1C3) abolishes the efficacy of daunorubicin chemotherapy for leukemic U937 cells (2014), Anticancer Drugs, 25, 868-877.
[Endo 2013] Endo, S.; Matsunaga, T.; Fujimoto, A.; Kumada, S.; Arai, Y.; Miura, Y.; Mikamo, H.; El-Kabbani, O.; Yamano, S.; Iinuma, M.; Hara, A. Characterization of rabbit morphine 6-dehydrogenase and two NAD+-dependent 3alpha(17beta)-hydroxysteroid dehydrogenases (2013), Arch. Biochem. Biophys., 529, 131-139.
[Zang 2015] Zang, T.; Verma, K.; Chen, M.; Jin, Y.; Trippier, P.C.; Penning, T.M. Screening baccharin analogs as selective inhibitors against type 5 17beta-hydroxysteroid dehydrogenase (AKR1C3) (2015), Chem. Biol. Interact., 234, 339-348.
[Endo 2015] Endo, S.; Noda, M.; Ikari, A.; Tatematsu, K.; El-Kabbani, O.; Hara, A.; Kitade, Y.; Matsunaga, T. Characterization of hamster NAD+-dependent 3(17)beta-hydroxysteroid dehydrogenase belonging to the aldo-keto reductase 1C subfamily (2015), J. Biochem., 158, 425-434.
[Ji 2021] Ji, Y.; Yang, J.; Gao, L.; Xiong, G.; Yu, Y.; Zhang, Y. Characterization of a LuxR repressor for 3,17beta-HSD in Comamonas testosteroni ATCC11996 (2021), Chem. Biol. Interact., 336, 109271 .